Regulon: RbkR regulon
Organism: Haloarcula marismortui ATCC 43049
Source: RegPrecise 3
Regulator type: Transcription factor
Size: 2 genes in 1 operons
Method: comparative genomics reconstruction; positions are relative to the first gene's start codon
Biological process: Riboflavin biosynthesis
Effector: Flavin mononucleotide
Regulator family: [Other]
Regulator locus tag: rrnAC3074
Regulog: RbkR - Halobacteriales

Regulated operons:
- rbkR-ribB. Sites: CCGTTCCAAAAGTGGAATGC at 197 (score 4.6); GCATTCCACCTTCGGTATGC at 215 (score 5.6). Genes: rbkR (rrnAC3074): DNA-binding HTH domain in riboflavin kinase / CTP-dependent archaeal riboflavin kinase; ribB (rrnAC3073): 3,4-dihydroxy-2-butanone 4-phosphate synthase.
